multisite-specific tRNA:(cytosine-C5)-methyltransferase
KEGG ortholog K15334
Symbol: NCL1, TRM4
EC: 2.1.1.202

## Functional classification
- KEGG Orthology (KO) > Brite Hierarchies > Protein families: genetic information processing > Transfer RNA biogenesis
- Enzymes > 2. Transferases > 2.1  Transferring one-carbon groups > 2.1.1  Methyltransferases > 2.1.1.202  multisite-specific tRNA:(cytosine-C5)-methyltransferase
- Transfer RNA biogenesis > Eukaryotic type > tRNA modification factors > Methyltransferases

## Genes in model organisms
- Saccharomyces cerevisiae (budding yeast): NCL1
- Arabidopsis thaliana (thale cress): AT2G22400, AT4G40000
- Schizosaccharomyces pombe (fission yeast): trm402, trm401
- Oryza sativa japonica (Japanese rice): 4345871, 4347343

## Cross-references
- COG: COG0144
- GO: 0016428

## References
- Motorin Y and Grosjean H. Multisite-specific tRNA:m5C-methyltransferase (Trm4) in yeast Saccharomyces cerevisiae: identification of the gene and substrate specificity of the enzyme. RNA 5:1105-18 (1999) doi:10.1017/s1355838299982201
